Reaction: PMF (MNXM01) [side 1] + beta-D-ribopyranose (MNXM732914) [side 1] = PMF (MNXM01) [side 2] + beta-D-ribopyranose (MNXM732914) [side 2]
Mass and charge balanced. Transport between compartments.
Compounds:
- PMF (MNXM01; mnx:PMF), H, charge 1, SMILES [H+]
- beta-D-ribopyranose (MNXM732914; chebi:27476), C5H10O5, charge 0, SMILES O[C@@H]1[C@H](O)[C@H](O)CO[C@H]1O

The same reaction in each source database:
- ModelSEED: H+ [outside] + Ribose [outside] = H+ [inside] + Ribose [inside]

Names: TRANS-RXNAVI-26524.ce.brachyexp.CPD0-1110_CPD0-1110

Source identifiers: ModelSEED rxn29625
MetaNetX MNXR178911
